Candidate Homo sapiens genes, from OCR of the figure and alias matching: SHH, SMO, SUFU
Candidate Mus musculus genes, from OCR of the figure and alias matching: Shh, Smo, ci

Caption: The Sonic Hedghehog (Shh) signalling pathway: Activation of signalling pathway is connected to various transmembrane proteins (Ptc, Smo), transcription factors (Ci/Gli) and protein kinases (Su(fu), fu) (Reproduced with permissions from Reference 31).
Paper: Sonic hedgehog signalling pathway: a complex network. Zia Choudhry, et al. Ann Neurosci. 2014 Jan;21(1):28-31. PMC4117150, F3
Pathway figure: The Sonic Hedghehog (Shh) signalling pathway: Activation of signalling pathway is connected to various transmembrane proteins (Ptc, Smo), transcription factors (Ci/Gli) and protein kinases (Su(fu), fu) (Reproduced with permissions from Reference 31)
